Organism: Cryptosporidium muris RN66
Source: Library of Apicomplexan Metabolic Pathways (LAMP)

Enzymes:
- NAD(P) transhydrogenase; EC Number: 1.6.1.2; Gene id: CMU_026330
- NAD(P) transhydrogenase; EC Number: 1.6.1.2; Gene id: CMU_035710
- NAD+ kinase; EC Number: 2.7.1.23; Gene id: CMU_025950

The pathway described above is: NADP synthesis

Nicotinic acid (anionic form: nicotinate) is also known as niacin or vitamin B3. Nicotinamide is the amide derivative of nicotinic acid. Nicotinate and nicotinamide are essential for organisms as the precursors for generation of coenzymes, NAD+ and NADP+, which are essential for redox reactions and carry electrons from one reaction to another. They therefore exist in oxidised (NAD(P)+) and reduced (NAD(P)H) forms. These coenzymes are crucial for many metabolic pathways including glycolysis, TCA cycle, pentose phosphate cycle, fatty acid biosynthesis and metabolism pathways and many others. The apicomplexans such as Plasmodium falciparum and Toxoplasma gondii cannot synthesise nicotinate and nicotinamide de novo, but, they can salvage it from host or extracellular medium. These organisms can incorporate salvaged vitamin B3 derivatives to synthesise NAD+ and NADP+. In contrast, Cryptosporidium species do not possess the genes for the enzymes catalysing synthesis of NAD+ from nicotinate and nicotinamide. They possess NAD+ kinase and pyridine nucleotide transhydrogenase enzymes suggesting that they salvage NAD+ from host and convert them to NADP+.
